SynGO synapse annotation of Unc13b
Organism: Mus musculus
Type: Gene Ontology causal activity model
Rationale: Extracellular field recordings in hippocampal slices from Munc13-2 KO mice. Figure 1 shows an impaired input-output curves indicating impaired synaptic transmission at mossy fiber synapses in the absence of Munc13-2. Synaptic transmission at the Schaffer-collateral synapses recorded in stratum radiatum of area CA1 is not impaired. Figure 2 shows that the loss of Munc13-2 leads to increased failures in mossy fiber synaptic transmission. Figure 3 shows increased short-term synaptic plasticity in Munc13-2 KO mossy fiber synapses. Figure 6 shows that the loss of Munc13-2 leads to a reduction in release probability at mossy fiber synapses.. Experimental description: hippocampal slices were. prepared from littermate wild-type (WT) and Munc13-2-/- (KO) mice, aged between postnatal days P 18-35. The mice were previously described (Varoqueaux et al., 2002).
Gene products: Unc13b

Annotated activities:
1. activity of Unc13b [PMID 19700493]
   part of: synaptic vesicle exocytosis (occurs in hippocampal mossy fiber to CA3 synapse) [PMID 19700493]

2. activity of Unc13b [PMID 19700493]
   part of: synaptic vesicle exocytosis (occurs in glutamatergic synapse (part of hippocampal formation)) [PMID 19700493]